Reaction: Lysophospholipid (MNXM62358) + Triacylglycerol (MNXM732989) = 1,2-Diacyl-sn-glycerol (MNXM738570) + Phospholipid (MNXM93813)
Mass and charge balanced.
Compounds:
- Lysophospholipid (MNXM62358; keggC:C06254), C4H7O7P*2, charge 0, SMILES [*]OP(=O)(O)OCC(O)COC([*])=O
- Triacylglycerol (MNXM732989; keggC:C00422), C6H5O6*3, charge 0, SMILES [*]C(=O)OCC(COC([*])=O)OC([*])=O
- 1,2-Diacyl-sn-glycerol (MNXM738570; keggC:C00641), C5H6O5*2, charge 0, SMILES [*]C(=O)OCC(CO)OC([*])=O
- Phospholipid (MNXM93813; keggC:C00865), C5H6O8P*3, charge 0, SMILES [*]OP(=O)(O)OCC(COC([*])=O)OC([*])=O

The same reaction in each source database:
- KEGG: Phospholipid + 1,2-Diacyl-sn-glycerol <=> Lysophospholipid + Triacylglycerol

Names: phospholipid:1,2-diacyl-sn-glycerol O-acyltransferase; phospholipid:diacylglycerol acyltransferase
EC numbers: 2.3.1.158 (phospholipid:diacylglycerol acyltransferase)
Source identifiers: KEGG R05333
MetaNetX MNXR149194
